3-hydroxyicosanoyl-CoA + NADP(+) = 3-oxoeicosanoyl-CoA + NADPH + H(+)
Rhea reaction RHEA:35339

Participants:
- 3-hydroxyicosanoyl-CoA [3-hydroxyicosanoyl-CoA(4−)]: CHEBI:71455; formula C41H70N7O18P3S, charge -4; SMILES CCCCCCCCCCCCCCCCCC(O)CC(=O)SCCNC(=O)CCNC(=O)[C@H](O)C(C)(C)COP(=O)([O-])OP(=O)([O-])OC[C@H]1O[C@@H](n2cnc3c(N)ncnc32)[C@H](O)[C@@H]1OP(=O)([O-])[O-]
- NADP(+) [NADP(3−)]: CHEBI:58349; formula C21H25N7O17P3, charge -3; SMILES NC(=O)c1ccc[n+]([C@@H]2O[C@H](COP(=O)([O-])OP(=O)([O-])OC[C@H]3O[C@@H](n4cnc5c(N)ncnc54)[C@H](OP(=O)([O-])[O-])[C@@H]3O)[C@@H](O)[C@H]2O)c1
- 3-oxoeicosanoyl-CoA [3-oxoicosanoyl-CoA(4−)]: CHEBI:65115; formula C41H68N7O18P3S, charge -4; SMILES CCCCCCCCCCCCCCCCCC(=O)CC(=O)SCCNC(=O)CCNC(=O)[C@H](O)C(C)(C)COP(=O)([O-])OP(=O)([O-])OC[C@H]1O[C@@H](n2cnc3c(N)ncnc32)[C@H](O)[C@@H]1OP(=O)([O-])[O-]
- NADPH [NADPH(4−)]: CHEBI:57783; formula C21H26N7O17P3, charge -4; SMILES NC(=O)C1=CN([C@@H]2O[C@H](COP(=O)([O-])OP(=O)([O-])OC[C@H]3O[C@@H](n4cnc5c(N)ncnc54)[C@H](OP(=O)([O-])[O-])[C@@H]3O)[C@@H](O)[C@H]2O)C=CC1
- H(+) [hydron]: CHEBI:15378; formula H, charge 1; SMILES [H+]
Reaction SMILES (left to right): CCCCCCCCCCCCCCCCCC(O)CC(=O)SCCNC(=O)CCNC(=O)[C@H](O)C(C)(C)COP(=O)([O-])OP(=O)([O-])OC[C@H]1O[C@@H](N2C=NC3=C2N=CN=C3N)[C@H](O)[C@@H]1OP(=O)([O-])[O-].NC(=O)C1=CC=C[N+]([C@@H]2O[C@H](COP(=O)([O-])OP(=O)([O-])OC[C@H]3O[C@@H](N4C=NC5=C4N=CN=C5N)[C@H](OP(=O)([O-])[O-])[C@@H]3O)[C@@H](O)[C@H]2O)=C1>>CCCCCCCCCCCCCCCCCC(=O)CC(=O)SCCNC(=O)CCNC(=O)[C@H](O)C(C)(C)COP(=O)([O-])OP(=O)([O-])OC[C@H]1O[C@@H](N2C=NC3=C2N=CN=C3N)[C@H](O)[C@@H]1OP(=O)([O-])[O-].NC(=O)C1=CN([C@@H]2O[C@H](COP(=O)([O-])OP(=O)([O-])OC[C@H]3O[C@@H](N4C=NC5=C4N=CN=C5N)[C@H](OP(=O)([O-])[O-])[C@@H]3O)[C@@H](O)[C@H]2O)C=CC1.[H+]
Status: approved, chemically balanced.
Specific form of: a 3-oxo-fatty acyl-CoA + NADPH + H(+) = a 3-hydroxy-fatty acyl-CoA + NADP(+) (RHEA:33759)
General form of 1 reaction(s):
- 3-oxoeicosanoyl-CoA + NADPH + H(+) = (3R)-hydroxyeicosanoyl-CoA + NADP(+) (RHEA:39171)
